4-pyridoxolactone lactonohydrolase
KEGG reaction R02992

## Equation
4-Pyridoxolactone + H2O <=> 4-Pyridoxate

## Compounds
* H2O (C00001, H2O)
* 4-Pyridoxate (C00847, C8H9NO4)
* 4-Pyridoxolactone (C00971, C8H7NO3)

## Substrate-product pairs
* 4-Pyridoxate / 4-Pyridoxolactone (RC00826)

## Pathways
* Vitamin B6 metabolism (map00750)
* Microbial metabolism in diverse environments (map01120)

## Enzymes
* 4-pyridoxolactonase (EC 3.1.1.27)

## Orthologs
* 4-pyridoxolactonase (pdla, K18610)

## Cross-references
* RHEA: 14304
